Organism: Escherichia coli K-12 MG1655
Source: ECMDB

## Proteins
Acetyl-CoA acetyltransferase (atoB, b2224, P76461); Probable acetyl-CoA acetyltransferase (yqeF, b2844, Q46939)

## Metabolites
Acetoacetyl-CoA; Acetyl-CoA; Coenzyme A

## Reactions of these enzymes among the pathway's metabolites
1. 2 Acetyl-CoA <=> Acetoacetyl-CoA + Coenzyme A (R00238; PMID 21988831); enzyme: Acetyl-CoA acetyltransferase (atoB), Probable acetyl-CoA acetyltransferase (yqeF)

Pathway: Synthesis and degradation of ketone bodies (ec00072)